EC 2.1.1.360: [histone H3]-lysine79 N-trimethyltransferase (BRENDA)
Reaction: 3 S-adenosyl-L-methionine + a [histone H3]-L-lysine79 = 3 S-adenosyl-L-homocysteine + a [histone H3]-N6,N6,N6-trimethyl-L-lysine79
Class: Transferases > Transferring one-carbon groups > Methyltransferases
Synonyms: Dot1, Dot1-like protein, DOT1B, DOT1L, EC 2.1.1.43, grappa, H3K79 methylase, H3K79 methyltransferase, histone 3 lysine 79 methyltransferase (H3K79me1/me2/me3), histone H3 Lys79 methyltransferase, histone H3 lysine-79 methyltransferase, histone H3K79 methyltransferase, histone lysine methyltransferase, histone methyltransferase, HMT, K79me methyltransferase, KMT4, mDot1a, murine disruptor of telomeric silencing alternative splice variant a, Rad9
BRENDA pathways: carnitine metabolism
KEGG pathways: Lysine degradation

Protein:
- Drosophila melanogaster, Homo sapiens, Mus musculus, Saccharomyces cerevisiae, Trypanosoma brucei, Trypanosoma brucei Lister 427, Xenopus tropicalis [Shanower 2005, Zhang 2006, Lazzaro 2008, Figueiredo 2008, Tatum 2011, Cattaneo 2016, Gao 2018, Wen 2015, Ogoh 2017]
- vector insertion lines, GS13895 and GS17621; Drosophila melanogaster [List 2009]
- DOT1 (Q04089); Saccharomyces cerevisiae [Farooq 2016]
- DOT1L (Q8TEK3); Homo sapiens [Wood 2018, Wong 2017, Kuntimaddi 2015, Kari 2019, Evanno 2017, Jang 2019, Li 2018, Valencia-Sanchez 2019, Farooq 2016, Liu 2018]

Natural substrates and products:
- AF10 bound to the enzyme simultaneously senses unmodified histone H3 lysine 27 via its PHD finger-Zn knuckle-PHD finger domain and enables the enzyme to methylate histone H3 at lysine 79. Knockout embryos, lacking Af10, have reduced [histone H3]-N6-methyl-L-lysine79 in developing nasal processes and reduced expression of AP2alpha, a gene required for cranial neural crest cell development; Mus musculus [Ogoh 2017]
- 3 S-adenosyl-L-methionine + a [histone H3]-L-lysine79 -> 3 S-adenosyl-L-homocysteine + a [histone H3]-N6,N6,N6-trimethyl-L-lysine79 (overall reaction); Homo sapiens, Mus musculus, Xenopus tropicalis, Saccharomyces cerevisiae [Wood 2018, Wong 2017, Gao 2018, Kuntimaddi 2015, Kari 2019, Evanno 2017, Wen 2015, Jang 2019, Li 2018, Valencia-Sanchez 2019, Farooq 2016, Liu 2018, Ogoh 2017]
- S-adenosyl-L-methionine + [histone H3]-L-lysine79 -> S-adenosyl-L-homocysteine + [histone H3]-N6-methyl-L-lysine79; Mus musculus [Cattaneo 2016]
- S-adenosyl-L-methionine + [histone H3]-N6-methyl-L-lysine79 -> S-adenosyl-L-homocysteine + [histone H3]-N6,N6-dimethyl-L-lysine79; Mus musculus [Cattaneo 2016]
- S-adenosyl-L-methionine + a [histone H3]-L-lysine79 -> S-adenosyl-L-homocysteine + a [histone H3]-N6-methyl-L-lysine79; Homo sapiens, Mus musculus, Xenopus tropicalis, Saccharomyces cerevisiae [Wood 2018, Wong 2017, Gao 2018, Kuntimaddi 2015, Kari 2019, Wen 2015, Li 2018, Valencia-Sanchez 2019, Farooq 2016, Liu 2018, Ogoh 2017]
- S-adenosyl-L-methionine + a [histone H3]-N6,N6-dimethyl-L-lysine79 -> S-adenosyl-L-homocysteine + a [histone H3]-N6,N6,N6-trimethyl-L-lysine79; Homo sapiens, Mus musculus, Xenopus tropicalis, Saccharomyces cerevisiae [Wood 2018, Wong 2017, Gao 2018, Kuntimaddi 2015, Kari 2019, Wen 2015, Li 2018, Valencia-Sanchez 2019, Farooq 2016, Liu 2018, Ogoh 2017]
- S-adenosyl-L-methionine + a [histone H3]-N6-methyl-L-lysine79 -> S-adenosyl-L-homocysteine + a [histone H3]-N6,N6-dimethyl-L-lysine79; Homo sapiens, Mus musculus, Xenopus tropicalis, Saccharomyces cerevisiae [Wood 2018, Wong 2017, Gao 2018, Kuntimaddi 2015, Kari 2019, Wen 2015, Li 2018, Valencia-Sanchez 2019, Farooq 2016, Liu 2018, Ogoh 2017]
- S-adenosyl-L-methionine + histone L-lysine -> S-adenosyl-L-homocysteine + histone N6-methyl-L-lysine; Drosophila melanogaster [List 2009]

Substrates and products:
- mDot1a directly or indirectly associates with and hypermethylated histone H3 K79 at specific portions of the ENaCalpha 5'-flanking region, inducing a local alteration of the chromatin structure that facilitates ENaCalpha mRNA expression; Mus musculus [Zhang 2006]
- S-adenosyl-L-methionine + histone H3(K76) -> ?; Trypanosoma brucei, Trypanosoma brucei Lister 427 [Figueiredo 2008]
- S-adenosyl-L-methionine + histone H3(K79) -> ?; Saccharomyces cerevisiae [Lazzaro 2008, Tatum 2011]

Activators (+):
- histone H2B lysine ubiquitination is required for enzyme activity; Homo sapiens [Wood 2018]
- histone H2B lysine 120 ubiquitin (stimulates the enzyme activity. Ubiquitin binding reduces the enzyme's mobility on the nucleosome, allowing efficient higher methylation of histone H3 lysine 79); Homo sapiens [Valencia-Sanchez 2019]
- histone H2B ubiquitin (the enzyme activity is stimulated by histone H2B Lys120 ubiquitination); Homo sapiens [Jang 2019]

Inhibitors (-):
- aldosterone; Homo sapiens [Zhang 2006]
- aldosterone (at an early time point (2 h) downregulates the steady-state level of mDot1a mRNA and this precedes, and is associated with, downregulation of histone H3 K79 methylation in mIMCD3 cells); Mus musculus [Zhang 2006]
- EPZ004777; Homo sapiens [Farooq 2016]
- EPZ004777 (0.005 mM used in assay conditions); Homo sapiens [Liu 2018]
- EPZ004777 (selective inhibitor); Mus musculus [Gao 2018]
- EPZ5676; Homo sapiens [Evanno 2017]
- EPZ5676 (selective inhibitor); Mus musculus [Gao 2018]
- SGC0946; Homo sapiens [Wong 2017, Evanno 2017]
- SGC0946 (0.005 mM used in assay conditions); Homo sapiens [Liu 2018]

Function:
- malfunction (enzyme deletion impedes leukemia cell proliferation as well as switches exon skipping to the inclusion isoform in MLL-rearranged acute myeloid leukemia cell lines); Homo sapiens [Li 2018]
- malfunction (enzyme inhibition leads to increased sensitivity to chemotherapeutic agents and PARP inhibition); Homo sapiens [Kari 2019]
- malfunction (enzyme knockdown enhances cell fusion and resorption activity in RAW264.7 osteoclastogenesis model. Enzyme inhibition enhances bone loss in ovariectomized mice); Mus musculus [Gao 2018]
- malfunction (enzyme knockdown reduces histone H3 lysine 79 methylation and N-Myc protein binding at the ODC1 and E2F2 gene promoters and reduces neuroblastoma cell proliferation); Homo sapiens [Wong 2017]
- malfunction (enzyme knockdown severely retards the growth of the tadpoles and leads to tadpole lethality prior to metamorphosis); Xenopus tropicalis [Wen 2015]
- malfunction (failure to recruit Rad9 or Dot1 to histone H3 leads to an increase in Mec1 activation); Saccharomyces cerevisiae [Lazzaro 2008]
- malfunction (transcriptionally silent telomeric variant surface glycoproteins become partially derepressed when DOT1B is deleted, whereas nontelomeric loci are unaffected); Trypanosoma brucei [Figueiredo 2008]
- physiological function (DOT1B is required to maintain strict variant surface glycoproteins silencing and to ensure rapid transcriptional variant surface glycoproteins switching); Trypanosoma brucei [Figueiredo 2008]
- physiological function (Dot1 and Rad9 inhibit single-stranded DNA accumulation at DSBs and uncapped telomeres, Dot1 contributes to checkpoint activation in response to low levels of telomere uncapping but is not essential with high levels of uncapping, Rad9 contributes to DNA damage metabolism because Rad9 inhibits the accumulation of single stranded DNA at uncapped telomeres); Saccharomyces cerevisiae [Lazzaro 2008]
- physiological function (Dot1 and histone H3(K79) methylation are required for global genomic repair in both nucleosomal core regions and internucleosomal linker DNA but the enzyme is entirely dispensable for transcription coupled repair); Saccharomyces cerevisiae [Tatum 2011]
- physiological function (enzyme-mediated [histone H3]-N6,N6-dimethyl-L-lysine79 modification critically regulates gene expression during cardiomyocyte differentiation. DOTL1 is a key enzyme for cardiomyocyte differentiation and maturation); Mus musculus [Cattaneo 2016]
- physiological function (enzyme-mediated histone H3 lysine 79 methylation likely functions in transcription via the recruitment of reader proteins which act directly or indirectly to affect RNA polymerase II activity. Aberrant transcriptional activation via histone H3 lysine 79 methylation by the enzyme is implicated in the development of leukemias); Homo sapiens [Wood 2018]
- physiological function (enzyme-mediated methylation of [histone H3]-L-lysine79 is involved in the regulation of telomeric silencing, cell-cycle regulation, transcription elongation, DNA repair, cardiac function, embryonic development, erythropoiesis, and leukemia. Enzyme-mediated methylation of histone H3 lysine79 on the HOXA9 promoter contributes to increased expression of Hoxa9 in acute myeloid leukemia); Homo sapiens [Farooq 2016]
- physiological function (the enzyme inhibits osteoclastogenesis and protects against osteoporosis); Mus musculus [Gao 2018]
- physiological function (the enzyme is necessary for C/EBPbeta to promote gene expression in ovarian cancer cells. The promotional effect of C/EBPbeta on cisplatin resistance of tumor cells is mediated by the enzyme); Homo sapiens [Liu 2018]
- physiological function (the enzyme is required for MYCN-amplified neuroblastoma cell proliferation); Homo sapiens [Wong 2017]
- physiological function (the enzyme is required for mixed lineage leukemia-AF9 (MLL-AF9) leukemogenesis. The degree of enzyme recruitment to MLL-AF9 defines the level of hematopoietic transformation); Homo sapiens [Kuntimaddi 2015]
- physiological function (the enzyme is the major regulator in mediating skipping exon in MLL-rearranged acute myeloid leukemia progression); Homo sapiens [Li 2018]
- physiological function (the enzyme plays an important role for tadpole growth and development prior to metamorphosis into a frog); Xenopus tropicalis [Wen 2015]
- physiological function (the enzyme plays an important role in an early DNA damage response and repair of DNA double-strand breaks via the homologous recombination pathway); Homo sapiens [Kari 2019]
- physiological function (the gene grappa encoding a histone methyltransferase is required for normal lifespan and stress resistance, its overexpression increases stress resistance in Drosophila, without obvious induction of representative anti-oxidant genes); Drosophila melanogaster [List 2009]

Expression:
- down-regulated (after a 48 h treatment with transforming growth factor beta1, the enzyme expression is decreased at the mRNA and protein levels); Homo sapiens [Evanno 2017]
- up-regulated (enzyme expression is up-regulated around stage 22 and reaches high levels after stage 30 of postembryonic development); Xenopus tropicalis [Wen 2015]
- up-regulated (enzyme levels are upregulated during osteoclast differentiation); Mus musculus [Gao 2018]

Localisation:
- nucleus; Homo sapiens, Saccharomyces cerevisiae [Jang 2019, Valencia-Sanchez 2019, Farooq 2016]

Source tissue:
- mIMCD3 cell, mDot1a expressed and maintained at low levels; Mus musculus [Zhang 2006]
- A-549 cell; Homo sapiens [Evanno 2017]
- BE(2)-C cell; Homo sapiens [Wong 2017]
- cardiomyocyte; Mus musculus [Cattaneo 2016]
- colorectal cancer cell; Homo sapiens [Kari 2019]
- embryo; Mus musculus [Ogoh 2017]
- embryonic stem cell; Mus musculus [Cattaneo 2016]
- epithelial cell; Mus musculus [Zhang 2006]
- GM-12878 cell; Homo sapiens [Li 2018]
- HEK-293 cell; Homo sapiens [Wong 2017]
- HEK-293T cell; Homo sapiens [Zhang 2006]
- K-562 cell; Homo sapiens [Li 2018]
- kidney; Mus musculus [Zhang 2006]
- lung cancer cell; Homo sapiens [Evanno 2017]
- macrophage; Mus musculus [Gao 2018]
- MM1-S cell; Homo sapiens [Li 2018]
- MOLM-14 cell; Homo sapiens [Li 2018]
- MV-4-11 cell; Homo sapiens [Li 2018]
- NBL-5 cell; Homo sapiens [Wong 2017]
- NCI-H358 cell; Homo sapiens [Evanno 2017]
- neuroblastoma cell; Homo sapiens [Wong 2017]
- OCI-LY7 cell; Homo sapiens [Li 2018]
- OV-2008 cell; Homo sapiens [Liu 2018]
- ovary cancer cell; Homo sapiens [Liu 2018]
- RAW-264.7 cell; Mus musculus [Gao 2018]
- SK-N-FI cell; Homo sapiens [Wong 2017]
- SKOV-3 cell; Homo sapiens [Liu 2018]

Variants:
- methyltransferase-dead mutant pEGFP-mDot1aRCR, mENaCalpha mRNA levels in cells transfected with the methyltransferase-dead mutant are almost twice that of vector-transfected cells, knockdown of mDot1a mRNA levels by RNA interference augments endogenous mENaCalpha expression and activity of mENaCalpha-promoter luciferase reporter; Mus musculus [Zhang 2006]
- mutations in enzyme gene result in Polycomb-group phenotypes, phenotypes characteristic of trithorax-group mutants, disrupt telomeric silencing, but do not affect centric heterochromatin; Drosophila melanogaster [Shanower 2005]
- F326A (the mutant shows significantly decreased enzyme activity compared to the wild type); Homo sapiens [Jang 2019]
- F326A (the mutation abrogates the stimulation of enzyme activity L by histone H2B lysine 120 ubiquitin); Homo sapiens [Valencia-Sanchez 2019]
- I290A (the mutant shows significantly decreased enzyme activity compared to the wild type); Homo sapiens [Jang 2019]
- I290D (the mutation abrogates the stimulation of enzyme activity L by histone H2B lysine 120 ubiquitin); Homo sapiens [Valencia-Sanchez 2019]
- L284A (the mutant shows significantly decreased enzyme activity compared to the wild type); Homo sapiens [Jang 2019]
- L322D (the mutation abrogates the stimulation of enzyme activity L by histone H2B lysine 120 ubiquitin); Homo sapiens [Valencia-Sanchez 2019]
- R278E/R282E (the mutant shows a significant decrease in both di- and trimethylation of histone H3 lysine 79 compared to the wild type enzyme); Homo sapiens [Valencia-Sanchez 2019]
- R282A (the mutant shows dramatically decreased enzyme activity compared to the wild type); Homo sapiens [Jang 2019]
- Y798Q (the point mutation within the Tudor domain prevents Rad9 binding to chromatin and Rad9 hyperphosphorylation after DNA damage); Saccharomyces cerevisiae [Lazzaro 2008]

Subunits:
- x * 171000 to 232000, calculated; Drosophila melanogaster [Shanower 2005]
- x * 185000, SDS-PAGE; Homo sapiens [Wong 2017]

Molecular weight:
- 170000 Da (Western blot analysis, mDot1a in the kidney); Mus musculus [Zhang 2006]
- 171000 Da (x * 171000 to 232000, calculated); Drosophila melanogaster [Shanower 2005]

Cloning:
- expressed in Escherichia coli; Homo sapiens [Jang 2019]
- into vector pcDNA3.1 (+); Mus musculus [Zhang 2006]

Purification:
- glutahione S-transferase affinity column chromatography, cation exchange chromatography and S200 gel filtration; Homo sapiens [Jang 2019]

Application:
- mDot1a is a novel aldosterone regulated histone modification enzyme, and, through binding the ENaCalpha promoter and hypermethylating histone H3 K79 associated with the ENaCalpha promoter, a negative regulator of ENaCalpha transcription; Mus musculus [Zhang 2006]
- medicine (high levels of enzyme gene expression in human neuroblastoma tissues independently predict poor patient prognosis); Homo sapiens [Wong 2017]
- medicine (the enzyme is a prognostic marker for rectal cancer); Homo sapiens [Kari 2019]

Names used:
- Dot1; Saccharomyces cerevisiae [Lazzaro 2008, Tatum 2011, Farooq 2016]
- Dot1-like protein; Homo sapiens [Farooq 2016]
- DOT1B; Trypanosoma brucei [Figueiredo 2008]
- DOT1L; Homo sapiens, Mus musculus, Xenopus tropicalis [Wood 2018, Wong 2017, Gao 2018, Kuntimaddi 2015, Evanno 2017, Wen 2015, Jang 2019, Li 2018, Valencia-Sanchez 2019, Farooq 2016, Liu 2018, Ogoh 2017]
- DOT1L (disruptor of telomeric silencing 1-like); Mus musculus, Homo sapiens [Cattaneo 2016, Kari 2019]
- grappa; Drosophila melanogaster [Shanower 2005]
- H3K79 methylase; Homo sapiens [Wood 2018]
- H3K79 methyltransferase; Mus musculus [Gao 2018]
- histone 3 lysine 79 methyltransferase (H3K79me1/me2/me3); Homo sapiens [Kuntimaddi 2015]
- histone H3 Lys79 methyltransferase; Homo sapiens [Jang 2019]
- histone H3 lysine-79 methyltransferase; Mus musculus, Homo sapiens [Zhang 2006]
- histone lysine methyltransferase; Saccharomyces cerevisiae, Drosophila melanogaster [Lazzaro 2008, List 2009]
- histone methyltransferase; Saccharomyces cerevisiae [Tatum 2011]
- HMT; Drosophila melanogaster [List 2009]
- K79me methyltransferase; Homo sapiens [Li 2018]
- KMT4; Homo sapiens, Saccharomyces cerevisiae [Wood 2018, Wong 2017, Farooq 2016]
- mDot1a; Mus musculus, Homo sapiens [Zhang 2006]
- murine disruptor of telomeric silencing alternative splice variant a; Mus musculus, Homo sapiens [Zhang 2006]
- Rad9; Saccharomyces cerevisiae [Lazzaro 2008]

References:
[Shanower 2005] Shanower, G.A.; Muller, M.; Blanton, J.L.; Honti, V.; Gyurkovics, H.; Schedl, P. Characterization of the grappa gene, the Drosophila histone H3 lysine 79 methyltransferase (2005), Genetics, 169, 173-184.
[Zhang 2006] Zhang, W.; Xia, X.; Jalal, D.I.; Kuncewicz, T.; Xu, W.; Lesage, G.D.; Kone, B.C. Aldosterone-sensitive repression of ENaCalpha transcription by a histone H3 lysine-79 methyltransferase (2006), Am. J. Physiol. Cell Physiol., 290, C936-C946.
[Lazzaro 2008] Lazzaro, F.; Sapountzi, V.; Granata, M.; Pellicioli, A.; Vaze, M.; Haber, J.E.; Plevani, P.; Lydall, D.; Muzi-Falconi, M. Histone methyltransferase Dot1 and Rad9 inhibit single-stranded DNA accumulation at DSBs and uncapped telomeres (2008), EMBO J., 27, 1502-1512.
[List 2009] List, O.; Togawa, T.; Tsuda, M.; Matsuo, T.; Elard, L.; Aigaki, T. Overexpression of grappa encoding a histone methyltransferase enhances stress resistance in Drosophila (2009), Hereditas, 146, 19-28.
[Figueiredo 2008] Figueiredo, L.M.; Janzen, C.J.; Cross, G.A. A histone methyltransferase modulates antigenic variation in African trypanosomes (2008), PLoS Biol., 6, e161.
[Tatum 2011] Tatum, D.; Li, S. Evidence that the histone methyltransferase Dot1 mediates global genomic repair by methylating histone H3 on lysine 79 (2011), J. Biol. Chem., 286, 17530-17535.
[Wood 2018] Wood, K.; Tellier, M.; Murphy, S. DOT1L and H3K79 methylation in transcription and genomic stability (2018), Biomolecules, 8, E11 .
[Wong 2017] Wong, M.; Tee, A.E.L.; Milazzo, G.; Bell, J.L.; Poulos, R.C.; Atmadibrata, B.; Sun, Y.; Jing, D.; Ho, N.; Ling, D.; Liu, P.Y.; Zhang, X.D.; Huettelmaier, S.; Wong, J.W.H.; Wang, J.; Polly, P.; Perini, G.; Scarlett, C.J.; Liu, T. The histone methyltransferase DOT1L promotes neuroblastoma by regulating gene transcription (2017), Cancer Res., 77, 2522-2533 .
[Cattaneo 2016] Cattaneo, P.; Kunderfranco, P.; Greco, C.; Guffanti, A.; Stirparo, G.G.; Rusconi, F.; Rizzi, R.; Di Pasquale, E.; Locatelli, S.L.; Latronico, M.V.; Bearzi, C.; Papait, R.; Condorelli, G. DOT1L-mediated H3K79me2 modification critically regulates gene expression during cardiomyocyte differentiation (2016), Cell Death Differ., 23, 555-564 .
[Gao 2018] Gao, Y.; Ge, W. The histone methyltransferase DOT1L inhibits osteoclastogenesis and protects against osteoporosis (2018), Cell Death Dis., 9, 33 .
[Kuntimaddi 2015] Kuntimaddi, A.; Achille, N.J.; Thorpe, J.; Lokken, A.A.; Singh, R.; Hemenway, C.S.; Adli, M.; Zeleznik-Le, N.J.; Bushweller, J.H. Degree of recruitment of DOT1L to MLL-AF9 defines level of H3K79 di- and tri-methylation on target genes and transformation potential (2015), Cell Rep., 11, 808-820 .
[Kari 2019] Kari, V.; Raul, S.K.; Henck, J.M.; Kitz, J.; Kramer, F.; Kosinsky, R.L.; Uebelmesser, N.; Mansour, W.Y.; Eggert, J.; Spitzner, M.; Najafova, Z.; Bastians, H.; Grade, M.; Gaedcke, J.; Wegwitz, F.; Johnsen, S.A. The histone methyltransferase DOT1L is required for proper DNA damage response, DNA repair, and modulates chemotherapy responsiveness (2019), Clin. Epigenetics, 11, 4-4 .
[Evanno 2017] Evanno, E.; Godet, J.; Piccirilli, N.; Guilhot, J.; Milin, S.; Gombert, J.; Fouchaq, B.; Roche, J. Tri-methylation of H3K79 is decreased in TGF-beta1-induced epithelial-to-mesenchymal transition in lung cancer (2017), Clin. Epigenetics, 9, 80 .
[Wen 2015] Wen, L.; Fu, L.; Guo, X.; Chen, Y.; Shi, Y.B. Histone methyltransferase Dot1L plays a role in postembryonic development in Xenopus tropicalis (2015), FASEB J., 29, 385-393 .
[Jang 2019] Jang, S.; Kang, C.; Yang, H.S.; Jung, T.; Hebert, H.; Chung, K.Y.; Kim, S.J.; Hohng, S.; Song, J.J. Structural basis of recognition and destabilization of the histone H2B ubiquitinated nucleosome by the DOT1L histone H3 Lys79 methyltransferase (2019), Genes Dev., 33, 620-625 .
[Li 2018] Li, T.; Liu, Q.; Garza, N.; Kornblau, S.; Jin, V. Integrative analysis reveals functional and regulatory roles of H3K79me2 in mediating alternative splicing (2018), Genome Med., 10, 30 .
[Valencia-Sanchez 2019] Valencia-Sanchez, M.I.; De Ioannes, P.; Wang, M.; Vasilyev, N.; Chen, R.; Nudler, E.; Armache, J.P.; Armache, K.J. Structural basis of Dot1L stimulation by histone H2B lysine 120 ubiquitination (2019), Mol. Cell, 74, 1010-1019 .
[Farooq 2016] Farooq, Z.; Banday, S.; Pandita, T.; Altaf, M. The many faces of histone H3K79 methylation (2016), Mutat. Res. Rev. Mutat. Res., 768, 46-52 .
[Liu 2018] Liu, D.; Zhang, X.X.; Li, M.C.; Cao, C.H.; Wan, D.Y.; Xi, B.X.; Tan, J.H.; Wang, J.; Yang, Z.Y.; Feng, X.X.; Ye, F.; Chen, G.; Wu, P.; Xi, L.; Wang, H.; Zhou, J.F.; Feng, Z.H.; Ma, D.; Gao, Q.L. C/EBPbeta enhances platinum resistance of ovarian cancer cells by reprogramming H3K79 methylation (2018), Nat. Commun., 9, 1739 .
[Ogoh 2017] Ogoh, H.; Yamagata, K.; Nakao, T.; Sandell, L.; Yamamoto, A.; Yamashita, A.; Tanga, N.; Suzuki, M.; Abe, T.; Kitabayashi, I.; Watanabe, T.; Sakai, D. Mllt10 knockout mouse model reveals critical role of Af10-dependent H3K79 methylation in midfacial development (2017), Sci. Rep., 7, 11922 .